RHEA:30899: beta-D-glucosyl crocetin beta-1,6-glucosyltransferase

Enzyme classification: EC 2.4.1.330, beta-D-glucosyl crocetin beta-1,6-glucosyltransferase
Equation: bis(beta-D-glucosyl) crocetin + UDP-alpha-D-glucose = beta-D-gentiobiosyl beta-D-glucosyl crocetin + UDP + H(+)
Participants:
- bis(beta-D-glucosyl) crocetin [bis(β-D-glucosyl) crocetin]: CHEBI:62768; formula C32H44O14, charge 0; SMILES CC(/C=C/C=C(\C)C(=O)O[C@@H]1O[C@H](CO)[C@@H](O)[C@H](O)[C@H]1O)=C\C=C\C=C(C)\C=C\C=C(/C)C(=O)O[C@@H]1O[C@H](CO)[C@@H](O)[C@H](O)[C@H]1O
- UDP-alpha-D-glucose [UDP-α-D-glucose(2−)]: CHEBI:58885; formula C15H22N2O17P2, charge -2; SMILES O=c1ccn([C@@H]2O[C@H](COP(=O)([O-])OP(=O)([O-])O[C@H]3O[C@H](CO)[C@@H](O)[C@H](O)[C@H]3O)[C@@H](O)[C@H]2O)c(=O)[nH]1
- beta-D-gentiobiosyl beta-D-glucosyl crocetin [β-D-gentiobiosyl β-D-glucosyl crocetin]: CHEBI:62771; formula C38H54O19, charge 0; SMILES CC(/C=C/C=C(\C)C(=O)O[C@@H]1O[C@H](CO)[C@@H](O)[C@H](O)[C@H]1O)=C\C=C\C=C(C)\C=C\C=C(/C)C(=O)O[C@@H]1O[C@H](CO[C@@H]2O[C@H](CO)[C@@H](O)[C@H](O)[C@H]2O)[C@@H](O)[C@H](O)[C@H]1O
- UDP [UDP(3−)]: CHEBI:58223; formula C9H11N2O12P2, charge -3; SMILES O=c1ccn([C@@H]2O[C@H](COP(=O)([O-])OP(=O)([O-])[O-])[C@@H](O)[C@H]2O)c(=O)[nH]1
- H(+) [hydron]: CHEBI:15378; formula H, charge 1; SMILES [H+]
Reaction SMILES (left to right): CC(/C=C/C=C(\C)C(=O)O[C@@H]1O[C@H](CO)[C@@H](O)[C@H](O)[C@H]1O)=C\C=C\C=C(C)\C=C\C=C(/C)C(=O)O[C@@H]1O[C@H](CO)[C@@H](O)[C@H](O)[C@H]1O.O=C1C=CN([C@@H]2O[C@H](COP(=O)([O-])OP(=O)([O-])O[C@H]3O[C@H](CO)[C@@H](O)[C@H](O)[C@H]3O)[C@@H](O)[C@H]2O)C(=O)N1>>CC(/C=C/C=C(\C)C(=O)O[C@@H]1O[C@H](CO)[C@@H](O)[C@H](O)[C@H]1O)=C\C=C\C=C(C)\C=C\C=C(/C)C(=O)O[C@@H]1O[C@H](CO[C@@H]2O[C@H](CO)[C@@H](O)[C@H](O)[C@H]2O)[C@@H](O)[C@H](O)[C@H]1O.O=C1C=CN([C@@H]2O[C@H](COP(=O)([O-])OP(=O)([O-])[O-])[C@@H](O)[C@H]2O)C(=O)N1.[H+]
Status: approved, chemically balanced.
Cross-references: MetaCyc RXN-8474; KEGG R10989

Enzymes curated in Swiss-Prot (1 proteins, 1 organisms):
- Gardenia jasminoides (Cape jasmine) (Gardenia augusta): UGT94E5, Beta-D-glucosyl crocetin beta-1,6-glucosyltransferase (F8WKW8; experimental; PMID:22569263)

Literature: PMID:22569263
